Organism: Homo sapiens

Receptors in cell-cell communication lists:
ITGAM (Integrin alpha-M): listed by Cellinker (via LIANA)
ITGB2 (Integrin beta-2): listed by Cellinker (via LIANA)
SELP (P-selectin): listed by Cellinker (via LIANA)

Ligand: GP9
Protein name: Platelet glycoprotein IX